Enzyme: tirucalladienol synthase
EC 5.4.99.56
Class: Isomerases > Intramolecular transferases > Transferring other groups
Systematic name: (3S)-2,3-epoxy-2,3-dihydrosqualene mutase (cyclizing, tirucalla-7,24-dien-3beta-ol-forming)
Also called: PEN3

Reaction
- (3S)-2,3-epoxy-2,3-dihydrosqualene = tirucalla-7,24-dien-3beta-ol

Reactions in KEGG
- (S)-2,3-Epoxysqualene <=> Tirucalla-7,24-dien-3beta-ol (R09916)

Substrates
- (3S)-2,3-epoxy-2,3-dihydrosqualene

Products
- tirucalla-7,24-dien-3beta-ol

Pathways
- Sesquiterpenoid and triterpenoid biosynthesis (map00909)

Comment
- The product from Arabidopsis thaliana is 85% tirucalla-7,24-dien-3beta-ol with trace amounts of other triterpenoids.

Orthologs
- tirucalladienol synthase (PEN3, K16205): Arabidopsis PEN3

History
- EC 5.4.99.56 created 2011

References
- Morlacchi P et al. Product profile of PEN3: the last unexamined oxidosqualene cyclase in Arabidopsis thaliana. Org Lett 11:2627-30 (2009) PMID:19445469
